Olfr1252 (MGI:MGI:3031086)
Organism: Mus musculus
Type: Gene Ontology causal activity model

Annotated activities:
- Or4a79 acts causally upstream of or within G protein-coupled receptor signaling pathway [sequence alignment: PMID 14611657]
- Or4a79 acts causally upstream of or within sensory perception of smell [sequence alignment: PMID 14611657]
- Or4a79 has olfactory receptor activity [sequence alignment: PMID 14611657]
Other statements:
- Or4a79 (located in membrane) [sequence alignment: PMID 14611657]